Pathway: fatty acid biosynthesis
Organism: Aliivibrio fischeri (strain ATCC 700601 / ES114) (Vibrio fischeri)

Class: Lipid metabolism

Member: 3-hydroxydecanoyl-[acyl-carrier-protein] dehydratase, gene fabA (VF_1292), UniProt Q5E5A9, EC 4.2.1.59, 5.3.3.14
  a (3R)-hydroxyacyl-[ACP] = a (2E)-enoyl-[ACP] + H2O [RHEA:13097]
  (3R)-hydroxydecanoyl-[ACP] = (2E)-decenoyl-[ACP] + H2O [RHEA:41860]
  (2E)-decenoyl-[ACP] = (3Z)-decenoyl-[ACP] [RHEA:23568]
  Location: Cytoplasm
  Evidence for the pathway: by sequence model
Member: Beta-ketoacyl-[acyl-carrier-protein] synthase III, gene fabH (VF_1742), UniProt Q5E409, EC 2.3.1.180
  malonyl-[ACP] + acetyl-CoA + H(+) = 3-oxobutanoyl-[ACP] + CO2 + CoA [RHEA:12080]
  Location: Cytoplasm
  Evidence for the pathway: by sequence model
Member: Enoyl-[acyl-carrier-protein] reductase [NADH], gene fabV (VF_0888), UniProt Q5E6G3, EC 1.3.1.9
  a 2,3-saturated acyl-[ACP] + NAD(+) = a (2E)-enoyl-[ACP] + NADH + H(+) [RHEA:10240]
  Function: Involved in the final reduction of the elongation cycle of fatty acid synthesis (FAS II). Catalyzes the reduction of a carbon-carbon double bond in an enoyl moiety that is covalently linked to an acyl carrier protein (ACP).
  Evidence for the pathway: by sequence model
